DLK1
Type: protein
Organism: Homo sapiens
Identifier: P80370
Protein name: Protein delta homolog 1

Targets:
DLK1 down-regulates Adipogenesis (phenotype) (indirect). PMID 8500166, PMID 22640926
DLK1 up-regulates FN1 by binding. PMID 20457810
DLK1 down-regulates the activity of NOTCH1 by binding. PMID 21419176
DLK1 up-regulates SOX9 by transcriptional regulation (indirect). PMID 19254573
DLK1 increases the expression of SOX9 by transcriptional regulation (indirect). PMID 19254573